MNXR193775: reaction in the MetaNetX namespace

Reaction: 3 GDP (MNXM1103285) + P. gingivalis (alpha-D-mannosyl)4-[allosaminyl]-phosphoglycerol-lipid A (penta-acylated) (MNXM1132825) + 3 H(+) (MNXM1) = 3 GDP-alpha-D-mannose (MNXM1104188) + P. gingivalis alpha-D-mannosyl-[allosaminyl]-phosphoglycerol-lipid A (penta-acylated) (MNXM1132826)
Mass and charge balanced.
Compounds:
- GDP (MNXM1103285; chebi:58189), C10H12N5O11P2, charge -3, SMILES NC1=NC2=C(N=CN2[C@@H]2O[C@H](COP(=O)([O-])OP(=O)([O-])[O-])[C@@H](O)[C@H]2O)C(=O)N1
- P. gingivalis (alpha-D-mannosyl)4-[allosaminyl]-phosphoglycerol-lipid A (penta-acylated) (MNXM1132825; metacycM:CPD-24254), C142H254N3O67P3, charge -6, SMILES CCCCCCCCCCCCCCCC(=O)O[C@H](CCCCCCCCCCCC(C)C)CC(=O)N[C@H]1[C@H](OC[C@H]2O[C@H](OP(=O)([O-])[O-])[C@H](NC(=O)C[C@H](O)CCCCCCCCCCCC(C)C)[C@@H](OC(=O)C[C@H](O)CCCCCCCCCCCCC)[C@@H]2O)O[C@H](CO[C@]2(C(=O)[O-])C[C@@H](O[C@]3(C(=O)[O-])C[C@@H](O)[C@@H](O)[C@@H]([C@H](O)CO)O3)[C@@H](OP(=O)([O-])OC[C@H](CO[C@H]3O[C@H](CO)[C@@H](O)[C@@H](O)[C@H]3[NH3+])O[C@H]3O[C@H](CO)[C@@H](O)[C@H](O[C@H]4O[C@H](CO)[C@@H](O)[C@H](O[C@H]5O[C@H](CO)[C@@H](O)[C@H](O[C@H]6O[C@H](CO)[C@@H](O)[C@H](O)[C@@H]6O)[C@@H]5O)[C@@H]4O)[C@@H]3O)[C@@H]([C@H](O)CO)O2)[C@@H](OP(=O)([O-])[O-])[C@@H]1OC(=O)C[C@H](O)CCCCCCCCCC(C)C
- H(+) (MNXM1; mnx:PROTON), H, charge 1, SMILES [H+]
- GDP-alpha-D-mannose (MNXM1104188; chebi:57527), C16H23N5O16P2, charge -2, SMILES NC1=NC2=C(N=CN2[C@@H]2O[C@H](COP(=O)([O-])OP(=O)([O-])O[C@H]3O[C@H](CO)[C@@H](O)[C@H](O)[C@@H]3O)[C@@H](O)[C@H]2O)C(=O)N1
- P. gingivalis alpha-D-mannosyl-[allosaminyl]-phosphoglycerol-lipid A (penta-acylated) (MNXM1132826; metacycM:CPD-24255), C124H224N3O52P3, charge -6, SMILES CCCCCCCCCCCCCCCC(=O)O[C@H](CCCCCCCCCCCC(C)C)CC(=O)N[C@H]1[C@H](OC[C@H]2O[C@H](OP(=O)([O-])[O-])[C@H](NC(=O)C[C@H](O)CCCCCCCCCCCC(C)C)[C@@H](OC(=O)C[C@H](O)CCCCCCCCCCCCC)[C@@H]2O)O[C@H](CO[C@]2(C(=O)[O-])C[C@@H](O[C@]3(C(=O)[O-])C[C@@H](O)[C@@H](O)[C@@H]([C@H](O)CO)O3)[C@@H](OP(=O)([O-])OC[C@H](CO[C@H]3O[C@H](CO)[C@@H](O)[C@@H](O)[C@H]3[NH3+])O[C@H]3O[C@H](CO)[C@@H](O)[C@H](O)[C@@H]3O)[C@@H]([C@H](O)CO)O2)[C@@H](OP(=O)([O-])[O-])[C@@H]1OC(=O)C[C@H](O)CCCCCCCCCC(C)C
EC numbers: 2.4.1

The same reaction in each source database:
- MetaCyc RXN-22257: 3 GDP-alpha-D-mannose + P. gingivalis alpha-D-mannosyl-[allosaminyl]-phosphoglycerol-lipid A (penta-acylated) => P. gingivalis (alpha-D-mannosyl)4-[allosaminyl]-phosphoglycerol-lipid A (penta-acylated) + 3 GDP + 3 H+
